2'-deoxy-5'-adenosine monophosphate
Danio rerio, Comparative Toxicogenomics Database, MeSH C012873

Effects on cell and tissue processes:
- [Cadmium affects metabolic process] which results in decreased abundance of 2'-deoxy-5'-adenosine monophosphate, in Intestines (PMID 39288879)
- [[Cadmium co-treated with [Polyvinyl Chloride results in increased abundance of Microplastics]] affects metabolic process] which results in decreased abundance of 2'-deoxy-5'-adenosine monophosphate, in Intestines (PMID 39288879)
- [[chromic chloride results in increased abundance of Chromium] which affects purine nucleotide metabolic process] which results in decreased abundance of 2'-deoxy-5'-adenosine monophosphate, in Embryo, Nonmammalian (PMID 36727205)
- [[Potassium Dichromate results in increased abundance of Chromium] which affects purine nucleotide metabolic process] which results in decreased abundance of 2'-deoxy-5'-adenosine monophosphate, in Embryo, Nonmammalian (PMID 36727205)
